Signaling without Wnt (Mammal) ( Mammalian Wnt signaling pathway Diagram )
Source: INOH, through Pathway Commons. Organism: Homo sapiens.
Genes (8): LEF1, TCF7, TCF7L1, TCF7L2, TLE1, TLE2, TLE3, TLE4
Pathway Commons derived these pairs by rule from the database's reactions. Any PMIDs belong to those reactions, and may not test the pair. Where INOH names a whole class, such as kinases, every member is listed, tested or not.

Relations between its molecules:
- Found in complexes with one another: LEF1, TLE1.
- Found in complexes with one another: LEF1, TLE2.
- Found in complexes with one another: LEF1, TLE3.
- Found in complexes with one another: LEF1, TLE4.
- Found in complexes with one another: TCF7, TLE1.
- Found in complexes with one another: TCF7, TLE2.
- Found in complexes with one another: TCF7, TLE3.
- Found in complexes with one another: TCF7, TLE4.
- Found in complexes with one another: TCF7L1, TLE1.
- Found in complexes with one another: TCF7L1, TLE2.
- Found in complexes with one another: TCF7L1, TLE3.
- Found in complexes with one another: TCF7L1, TLE4.
- Found in complexes with one another: TCF7L2, TLE1.
- Found in complexes with one another: TCF7L2, TLE2.
- Found in complexes with one another: TCF7L2, TLE3.
- Found in complexes with one another: TCF7L2, TLE4.